# mannosylglycoprotein endo-beta-mannosidase
KEGG ortholog K18577
Symbol: EBM
EC: 3.2.1.152

Functional classification:
  KEGG Orthology (KO) > Not Included in Pathway or Brite > Unclassified: metabolism > Enzymes with EC numbers
  Enzymes > 3. Hydrolases > 3.2  Glycosylases > 3.2.1  Glycosidases, i.e. enzymes that hydrolyse O- and S-glycosyl compounds > 3.2.1.152  mannosylglycoprotein endo-beta-mannosidase

Genes in model organisms:
  Arabidopsis thaliana (thale cress): AT1G09010
  Oryza sativa japonica (Japanese rice): 4338683

Cross-references:
  GO: 0033947
  CAZy: GH2

References:
  Ishimizu T et al. Endo-beta-mannosidase, a plant enzyme acting on N-glycan: purification, molecular cloning, and characterization. J Biol Chem 279:38555-62 (2004) PMID:15247239
